Function of CD133 protein
CD133-Dependent Activation of Phosphoinositide 3-Kinase /AKT/Mammalian Target of Rapamycin Signaling in Melanoma Progression and Drug Resistance. Naji Kharouf, et al. Cells. 2024 Feb;13(3). PMC10854812, F5

Function of CD133 protein. Phosphorylation of Tyr828 and Tyr852 residues of CD133 by non-receptor tyrosine kinase (NRTK) Fyn triggers the activation of PI3K- and NRAS-dependent pathways in melanoma. Upon the phosphorylation of both Tyr828 and Tyr852 residues, located on the cytoplasmic N-terminal domain of CD133, the phosphorylated Tyr828 (pTyr828) and Tyr852 (pTyr852) recruit the regulatory subunit of PI3K, p85, and the adaptor protein Grb2 to mediate the activation of PI3K/PDK-1/AKT and PI3K/AKT/MDM, and NRAS/RAFMEK pathways, respectively. The activated PI3K/PDK-1/AKT pathway induces the inhibition of p27 and the activated PI3K/AKT/MDM2 pathway induces the ubiquitination of p53. Meanwhile, the activated RAS/RAFMEK pathway induces the activation of ERK. Consequently, the activation of Fyn-stimulated signaling to downstream pathways of both PI3K and Grb2 results in melanoma growth and resistance

Text mining of the figure suggests these Homo sapiens genes: FYN, GRB2, GRB7, PTEN, NRAS, MDM2
